Pathway figure: Biochemical schematics: This figure maybe regarded as the biochemical underpinning of our model
Paper: A mathematical model for the onset of avascular tumor growth in response to the loss of p53 function. Howard A. Levine, et al. Cancer Inform. 2006;2:163-188. PMC2675492, F1
Text mining of the figure suggests these Homo sapiens genes: SP1, TGFA, MMP1

Caption: Biochemical schematics: This figure maybe regarded as the biochemical underpinning of our model. (Such figures are sometimes informally called “wiring diagrams” or “network diagrams”.) For example, benign cells express the wild type p53, which in its turn inhibits the transcription factor SP1 from initiating TGF α expression. Hence the blunt arrow leading from p53 to Sp1. No such inhibition is possible from the mutant p53 and hence is not shown in the figure or included in the model. Similarly, the double arrows express the fact that both cell types will secrete TGFα and in turn are influenced by this growth factor. The pathway from TGFα to the ECM proteins is really a schematic for the cell production of the matrix metallo-protein, which in its turn degrades the ECM via “standard” enzyme kinetics. Such diagrams, popular in the biochemical and molecular biology community, contain the seeds of systems of differential equations that begin with a consideration of the Law of Mass Action. In this sense, our model is in the spirit of [] where the authors modeled the citric acid cycle in order to predict the onset of solid tumor growth in the micro environment.
